One subsystem of Thomas2014 - The effect of aspirin resistance on platelet metabolism (constraint-based modelling) (BioModels MODEL1401290000), a genome-scale metabolic model of an unnamed organism: 1 reaction and 2 genes.

- 3'-Phosphoadenylyl sulfate cytosol + 4-Nitrophenol cytosol → Adenosine 3',5'-bisphosphate cytosol + 4-Nitrophenyl sulfate cytosol + H+ cytosol in the cytosol. 4-Nitrophenol Sulfotransferase, encoded by 6817 or 6799.

Genes: 6817, 6799

Subsystem: CYP Metabolism